KLK3 (kallikrein-related peptidase 3)
Signalling relations curated in SPIKE. Organism: Homo sapiens.

Member of: Kallikreins (family)
Upstream: FOXP1 regulates (effect not stated) KLK3 by transcription regulation [Takayama 2008, PMID 18640093]
Upstream: AR activates (+) KLK3 by transcription regulation [Young 1991, PMID 1712248]
Upstream: KDM1A activates (+) the regulation of KLK3 by AR by demethylation, acting on KLK3 [Zhu 2007, PMID 17707232]
Interacts with: SERPINA3 (IP) [PMID 16189514]; SERPINA5 (IP) [PMID 16189514]